Aminomethyltransferase (gcvT, PA5215); also called Glycine cleavage system T protein

Organism: Pseudomonas aeruginosa PAO1
General function: Involved in aminomethyltransferase activity
Specific function: The glycine cleavage system catalyzes the degradation of glycine

Reactions:
S-Aminomethyldihydrolipoylprotein + Tetrahydrofolic acid <=> Dihydrolipoylprotein + 5,10-Methylene-THF + Ammonia
S-Aminomethyldihydrolipoylprotein; + Tetrahydrofolic acid <=> 5,10-Methylene-THF + Ammonia + dihydrolipoylprotein
[Protein]-S(8)-aminomethyldihydrolipoyllysine + Tetrahydrofolic acid => [protein]-dihydrolipoyllysine + 5,10-Methylene-THF + Ammonia

Metabolites:
5,10-Methenyltetrahydrofolate; 5,10-Methenyltetrahydrofolic acid; 5,10-Methylene-THF; Ammonia; Ammonium; Carbon dioxide; Dihydrolipoylprotein; Glycine; Hydrogen ion; N5-Formyl-H4F; NAD; NADH; Tetrahydrofolic acid; Water

Gene Ontology:
Component: cell part; cytoplasm; intracellular part
Function: aminomethyltransferase activity; catalytic activity; methyltransferase activity; transferase activity; transferase activity, transferring one-carbon groups
Process: cellular amino acid and derivative metabolic process; cellular amino acid metabolic process; cellular metabolic process; glycine catabolic process; glycine metabolic process; metabolic process; serine family amino acid metabolic process